The YjgJ or DUF898 (DUF898) Family (TC 9.B.318)
===============================================

Transporter Classification Database family. Class 9: Incompletely Characterized Transport Systems; subclass 9.B: Putative transport proteins. 5 transport systems.

9.B.318.1.1  Inner membrane protein of 398 aas and 8 TMSs, YjgJ.
  Example: YjgJ of E. coli
  Protein: yjgN (P39338) - Inner membrane protein YjgN - Escherichia coli (strain K12) - 8 TMS - Cell inner membrane / Multi-pass membrane protein

9.B.318.1.2  Uncharacterized DUF898 protein of 515 aas and 7 apparent TMSs with an N-terminal 200 hydrophilic residues.
  Example: DUF898 protein of Simiduia agarivorans
  Protein: RRJ85066.1 - DUF898 domain-containing protein - Simiduia agarivorans - 6 TMS

9.B.318.1.3  Uncharacterized DUF898 domain-containing protein of 324 aas and 6 TMSs.
  Example: UP of Leptospira inadai
  Protein: WP_010417150.1 - DUF898 family protein - Leptospira inadai - 6 TMS

9.B.318.1.4  Uncharacterized DUF898 protein of 417 aas and 8 TMSs.
  Example: UP of Niveispirillum cyanobacteriorum
  Protein: WP_102112163.1 - DUF898 family protein - Niveispirillum cyanobacteriorum - 7 TMS

9.B.318.1.5  Uncharacterized DUF898 protein of 415 aas and 7 TMSs.
  Example: UP of Lactobacillus delbrueckii
  Protein: WP_119906339.1 - hypothetical protein - Lactobacillus delbrueckii - 7 TMS